Type: synthetic organic, approved drug

Targets:
1. Cav1.1 [Cacna1s] (gating inhibitor, antagonist; pIC50 6.0; rat; PMID 2458429)
2. Cav1.2 (gating inhibitor, antagonist; pIC50 9.4; dog; PMID 6093100)
3. Cav1.3 [CACNA1D] (gating inhibitor, inhibition; pIC50 8.4; human; PMID 19029287)
4. Cav1.4 [CACNA1F] (gating inhibitor, antagonist; pIC50 6.0; human)
5. KCa3.1 [KCNN4] (channel blocker, inhibition; pIC50 7.6; human; PMID 9730970)
6. KCa3.1 [KCNN4] (channel blocker, inhibition; pKd 6.1; human; PMID 10884437)

Ligand: nitrendipine